Type: synthetic organic

Targets:
SMO [SMO] (antagonist; pIC50 8.5; human)
SMO [Smo] (antagonist; pIC50 8.8; mouse)

Ligand: AZD8542